Type: microRNA
Organism: Homo sapiens

Targets:
- [this microRNA] increases the expression of CDH1 by post transcriptional regulation (indirect). PMID 33026174
- [this microRNA] represses the expression of ADAM17 by post transcriptional regulation. PMID 33356812
- [this microRNA] represses the expression of CDH2 by post transcriptional regulation (indirect). PMID 33026174
- [this microRNA] represses the expression of VIM by post transcriptional regulation (indirect). PMID 33026174
- [this microRNA] represses the expression of WNT1 by post transcriptional regulation. PMID 33026174

Regulator: hsa-miR-148a-3p
Identifier: URS00003BBF48_9606